CLE17
Organism: Arabidopsis thaliana
Protein name: CLAVATA3/ESR (CLE)-related protein 17

Receptors in cell-cell communication lists:
- CLV2 (Receptor-like protein CLAVATA2): listed by PlantPhoneDB; from literature
- CRN (Inactive leucine-rich repeat receptor-like protein kinase CORYNE): listed by PlantPhoneDB; from literature